Organism: Mus musculus

Receptors in cell-cell communication lists:
Esr1 (Estrogen receptor): listed by MEBOCOST; metabolite nuclear receptor; PMID 24587003
Fpr-rs3 (Formyl peptide receptor-related sequence 3): listed by MEBOCOST; metabolite receptor
Fpr-rs4 (Formyl peptide receptor-related sequence 4): listed by MEBOCOST; metabolite receptor
Fpr-rs6 (Formyl peptide receptor-related sequence 6): listed by MEBOCOST; metabolite receptor
Fpr2 (Formyl peptide receptor 2): listed by MEBOCOST; metabolite receptor
Fpr3: listed by MEBOCOST; metabolite receptor

Ligand: Lipoxin A4